Reaction: UDP + N-acetyl-alpha-D-mannosamine + H(+) = UDP-N-acetyl-alpha-D-glucosamine + H2O
Mass and charge balanced.

The same reaction in each source database:
- MetaCyc: UDP-N-acetyl-alpha-D-glucosamine + H2O => N-acetyl-alpha-D-mannosamine + UDP + H+
- ModelSEED: H2O + UDP-N-acetylglucosamine = UDP + N-acetyl-alphaD-mannosamine

Names: UDP-N-acetylglucosamine 2-epimerase (ambiguous); UDP-N-acetylglucosamine 2-epimerase (hydrolyzing)
EC numbers: 3.2.1.183 (UDP-N-acetylglucosamine 2-epimerase (hydrolyzing))
Source identifiers: MetaCyc RXN-9987, ModelSEED rxn45082
MetaNetX MNXR123095
